corvitin
Rattus norvegicus, Comparative Toxicogenomics Database, MeSH C558416

Interactions in context:
- corvitin inhibits the reaction [Doxorubicin results in increased activity of MMP2 protein] (PMID 25816614)
- corvitin inhibits the reaction [Doxorubicin results in increased activity of MMP9 protein] (PMID 25816614)

Effects on cell and tissue processes:
- corvitin affects bile acid conjugation, in Liver (PMID 29569883)
- Atropine inhibits the reaction [corvitin results in increased positive regulation of gastric acid secretion], in Stomach (PMID 26040035)
- corvitin results in increased positive regulation of gastric acid secretion, in Stomach (PMID 25095670, 26040035)
- corvitin results in increased positive regulation of gastric mucosal blood circulation, in Gastric Mucosa (PMID 23713349)
- corvitin affects regulation of blood circulation, in Pancreas (PMID 27025045)
- corvitin affects regulation of blood circulation, in Liver (PMID 27025045)
- corvitin affects regulation of gastric mucosal blood circulation, in Gastric Mucosa (PMID 25095670, 27025045)
